Pathway figure: Illustration of graphic summary
Paper: Y‐Box‐Binding Protein 1 Facilitates the Proliferation and Osteogenic Differentiation of Periodontal Ligament Stem Cells Through the Transcriptional Activation of FGF2‐Mediated Akt/GSK3β/β‐Catenin Signaling. Yun‐Hao Xi, et al. Kaohsiung J Med Sci. 2025 Dec;41(12). PMC12694562, F6
Text mining of the figure suggests these Homo sapiens genes: FGF2, GSK3B, CTNNB1

Caption: Illustration of graphic summary. YB‐1 overexpression increased FGF2 expression to activate the Akt/GSK3β/β‐catenin pathway, thereby promoting hPDLSC proliferation and osteogenic differentiation
